Methionine/glutathione transsulfuration pathway
Thiol Signalling Network with an Eye to Diabetes. Elena Matteucci, et al. Molecules. 2010 Dec;15(12):8890-8903. PMC6259199, F1

Methionine/glutathione transsulfuration pathway. Methionine is converted by methionine adenosyltransferase to S-adenosylmethionine, which is then converted to S-adenosylhomocysteine by methyltransferase. S-adenosylhomocysteine hydrolase catalyses the reversibile hydrolysis of S-adenosylhomocysteine to homocysteine and adenosine. Methionine can be regenerated from homocysteine via 5-methyltetrahydrofolate-homocysteine methyltransferase in the presence of N5-methyl-tetrahydrofolate and the cofactor cobalamine. The vitamin B6-dependent enzyme cystathionine-β-synthase (1) combines homocysteine and serine to produce cystathionine. Cystathionine is broken down to cysteine and α-ketobutyrat via the B6-dependent enzyme cystathionine-γ-lyase (2). Gamma-glutamylcysteine is synthesized from L-glutamate and cysteine via the enzyme γ-glutamylcysteine synthase (3). This reaction is the rate-limiting step in glutathione synthesis. Successively, glycine is added to the C-terminal of γ-glutamylcysteine via the enzyme glutathione synthase (4).
